ZGPAT (zinc finger, CCCH-type with G patch domain)
Signalling relations curated in SPIKE. Organism: Homo sapiens.

Interacts with: CTNNA1 (Y2H) [PMID 20936779]